Pathway figure: Crassolide Induces G2/M Cell Cycle Arrest, Apoptosis, and Autophagy in Human Lung Cancer Cells via ROS-Mediated ER Stress Pathways
Paper: Crassolide Induces G2/M Cell Cycle Arrest, Apoptosis, and Autophagy in Human Lung Cancer Cells via ROS-Mediated ER Stress Pathways. Kuan-Ming Lai, et al. Int J Mol Sci. 2022 May;23(10):5624. PMC9144222, F10
Candidate Homo sapiens genes, from OCR of the figure and alias matching: EIF2A, ATF4, CCNB1, BAX, CASP3

Caption: Our proposed model of the mechanism underlying the antitumor effects of crassolide on NSCLC cells. Crassolide induces autophagy-mediated cell death and G2/M arrest in human H460 NSCLC cells via ROS-mediated ER stress pathway activation.
